Pathway figure: Targeting blood–brain barrier changes during inflammatory pain: an opportunity for optimizing CNS drug delivery
Paper: Targeting blood–brain barrier changes during inflammatory pain: an opportunity for optimizing CNS drug delivery. Patrick T Ronaldson, et al. Ther Deliv. ;2(8):1015-1041. PMC3313594, Figure 3
Candidate Homo sapiens genes, from OCR of the figure and alias matching: SMAD5, SMAD1, SMAD2, SMAD3, SMAD7, TF

Caption: Signals elicted by the TGF-β pathway involve two cell-surface receptors at the brain microvascular endothelium, which are designated ALK1 and ALK5. ALK1 transduces signals via phosphorylation of Smad proteins -1, -5, and -8 while ALK5 signals by phosphorylation of Smad2 and Smad3. Once phosphorylated, these Smad proteins bind to the common Smad (i.e., Smad4), thereby forming a protein complex that can translocate to the nucleus and affect transcription.
